A human gene variant entry

Variations:
* mutations; OmimVar: 613890

Networks:
* Steroid hormone biosynthesis (nt06019)

Diseases:
* Congenital adrenal hyperplasia (H00216)

The variant described above: HSD3B2 deficiency
KEGG variant 3284v1, Homo sapiens
Type: Loss of function
Gene: HSD3B2  hydroxy-delta-5-steroid dehydrogenase, 3 beta- and steroid delta-isomerase 2

References:
* Rheaume E et al. Congenital adrenal hyperplasia due to point mutations in the type II 3 beta-hydroxysteroid dehydrogenase gene. Nat Genet 1:239-45 (1992) PMID:1363812
